Organism: Bos taurus
Type: enzyme
General function: Involved in ferric iron binding

## Associated metabolites
Iron

Protein: Serotransferrin-like (gene LOC525947, UniProt Q2HJF0, BMDBP01941)